NCAPH2 (non-SMC condensin II complex, subunit H2)
Signalling relations curated in SPIKE. Organism: Homo sapiens.

- Upstream: ATR regulates (effect not stated) NCAPH2 by phosphorylation. Stokes et al (Comb Lab) [Stokes 2007, PMID 18077418]
- Upstream: ATM regulates (effect not stated) NCAPH2 by phosphorylation [Matsuoka 2007, PMID 17525332]
- Interacts with: NCAPD3 (IP) [PMID 17268547]; SMC4 (IP) [PMID 17268547]; SMC2 (IP) [PMID 17268547]; NCAPG2 (IP) [PMID 17268547]